# DDHD2
Type: protein
Organism: Homo sapiens
Identifier: O94830
Protein name: Triacylglycerol hydrolase DDHD2

Targets:
1. DDHD2 up-regulates the quantity of 1-acyl-sn-glycerol 3-phosphate (small molecule) by chemical modification. PMID 22922100
2. DDHD2 up-regulates the quantity of long-chain fatty acid anion (small molecule) by chemical modification. PMID 22922100
3. DDHD2 down-regulates the quantity of phosphatidic acid (small molecule) by chemical modification. PMID 22922100